Pathway figure: Example entity-to-term associations curated from the literature by knowledgebases
Paper: Empowering biological knowledgebases: advances in human-in-the-loop AI-driven literature curation. Valerie Wood, et al. Bioinform Adv. 2026;6(1). PMC12904773, F2
Possible Homo sapiens genes, matched automatically to the figure's text: CRB2, METTL3, METTL4, CSDE1, RAC1, VIM, TRIM28, MAPK3, IGF2BP2

Caption: Example entity-to-term associations curated from the literature by knowledgebases. A standard gene ontology molecular function association to the term ‘chromatin-protein adaptor activity’ (GO:0140463) at PomBase connects the histone H2A alpha (hta1) to the protein Crb2 (crb2), the protein recruited by the modified histone during DNA damage checkpoint signalling, using the IMP (‘inferred from mutant phenotype’) evidence. The source (PMID:24806815) is not shown in this part of the curator view because the workflow is publication centric and displaying the PMID on each of the 50 individual annotations for this publication would be redundant. However, publication sources are presented to the end user in PomBase (2A). A collection of molecular functions connected into a pathway using GO-Causal Activity Model (GO-CAM) syntax in the Noctua pathway curation tool (Thomas et al. 2019). All GO-CAM associations are supported by evidence and source which are hidden for simplicity in this curation view but are visible to the end user in hosting resources. A single GO-CAM is usually constructed by integrating multiple types of evidence from many publications (2B). A FlyBase phenotype (abnormal neuroanatomy) resulting from genetic interactions between two alleles (1C). All associations include precise entity labels (e.g. genes, alleles, genotypes), evidence, source, ontology term(s), and additional data type-specific information. The individual components of an association also need to be connected by standardized relations
